# Fjoh_4822 - Flavobacteria

Organism: Flavobacteria
Source: RegPrecise 3
Regulator type: Transcription factor
Genomes: Polaribacter irgensii 23-P (1 genes); Tenacibaculum sp. MED152 (1 genes); Flavobacteriales bacterium HTCC2170 (1 genes); Flavobacterium johnsoniae UW101 (1 genes); Flavobacteria bacterium BAL38 (1 genes)
Most common sites: AACCGGACTAT-(12)-AACTGGACTAG-(4)-GTCGTCCGGAA, AAGTGGACTAT-(12)-AACCGGACTAT-(4)-AGCGCTTGTAA, AACCGGACTAT-(12)-AACTGGACTAG-(4)-ATCGTCCGGAA, AACCGGACCAC-(12)-AACTGGTATAC-(4)-TTAGTACGGCA, AACCGGACTAT-(12)-ATCTGGACTAT-(4)-GTAGTCCGGAA

Regulated gene orthologs, most conserved first:
- omp (TonB-dependent receptor domain protein, putative outer membrane transporter): 5 of 5 genomes (PI23P_03222, MED152_06570, FB2170_07439, Fjoh_4821, FBBAL38_06300)

Biological process: Metabolite transport
Regulator family: GntR/MocR
